4-hydroxyphenylacetate 3-hydroxylase, reductase component
KEGG ortholog K23470
Symbol: C1-hpah
EC: 1.5.1.36

Reactions catalysed:
4-Hydroxyphenylacetate + Oxygen + NADH + H+ <=> 3,4-Dihydroxyphenylacetate + NAD+ + H2O (R02698)
Reduced FMN + NAD+ <=> FMN + NADH + H+ (R05705)
FADH2 + NAD+ <=> FAD + NADH + H+ (R09748)
Reduced riboflavin + NAD+ <=> Riboflavin + NADH + H+ (R09750)

Pathways:
Tyrosine metabolism (map00350)
Riboflavin metabolism (map00740)
Metabolic pathways (map01100)

Functional classification:
Enzymes > 1. Oxidoreductases > 1.5  Acting on the CH-NH group of donors > 1.5.1  With NAD+ or NADP+ as acceptor > 1.5.1.36  flavin reductase (NADH)

Cross-references:
COG: COG1853
GO: 0036382

References:
Chaiyen P et al. A novel two-protein component flavoprotein hydroxylase. Eur J Biochem 268:5550-61 (2001) doi:10.1046/j.1432-1033.2001.02490.x
Thotsaporn K et al. Cloning and expression of p-hydroxyphenylacetate 3-hydroxylase from Acinetobacter baumannii: evidence of the divergence of enzymes in the class of two-protein component aromatic hydroxylases. Biochim Biophys Acta 1680:60-6 (2004) doi:10.1016/j.bbaexp.2004.08.003
